Reaction catalysed:
- (2E,4E)-6-(2-aminophenyl)-2-hydroxy-6-oxohexa-2,4-dienoate + H2O = (2E)-2-hydroxypenta-2,4-dienoate + anthranilate + H(+)
Rhea reactions: (2E,4E)-6-(2-aminophenyl)-2-hydroxy-6-oxohexa-2,4-dienoate + H2O = (2E)-2-hydroxypenta-2,4-dienoate + anthranilate + H(+) (RHEA:27870)
Pathways recorded on its proteins:
- Xenobiotic degradation; carbazole degradation (1)

Swiss-Prot proteins (1 in 1 organisms):
- Metapseudomonas resinovorans (Pseudomonas resinovorans): carC (Q9AQM4)

This is EC 3.7.1.13, 2-hydroxy-6-oxo-6-(2-aminophenyl)hexa-2,4-dienoate hydrolase.
Class: Hydrolases (EC 3.-.-.-) > Acting on carbon-carbon bonds (EC 3.7.-.-) > In ketonic substances (EC 3.7.1.-)
Comments:
- This enzyme catalyzes the third step in the aerobic degradation pathway of carbazole.
- The effect of the presence of an amino group or hydroxyl group at the 2-position of the substrate is small.
- The enzyme has no cofactor requirement.
